xylose isomerase (Xylose isomerase, xylA, UniProt P00944)

Organism: Escherichia coli K-12
EC: 5.3.1.5
Copies in the complex: 4

Reactions catalysed
β-D-xylopyranose <=> D-Xylulose

Function
Involved in xylose isomerase activity. D-xylose = D-xylulose.